STE20 (SGD:S000000999)
GO-CAM causal activity model. Organism: Saccharomyces cerevisiae S288C.

Annotated activities:
- STE20 has histone H2BS14 kinase activity; part of cellular response to hydrogen peroxide [PMID 15652479]
- STE20 has mRNA binding [PMID 23222640]
- STE20 acts in invasive growth in response to glucose limitation [PMID 8001818]
- STE20 acts in cellular bud site selection [PMID 11452010]
- STE20 acts in positive regulation of apoptotic process [PMID 15652479]
- STE20 acts in pseudohyphal growth [PMID 8259520]
- STE20 acts in regulation of exit from mitosis [PMID 12234925]
- STE20 acts in vacuole inheritance [PMID 19218422]
- STE20 acts in signal transduction involved in filamentous growth [PMID 8259520]
- STE20 acts in budding cell apical bud growth [PMID 10866679]
- STE20 acts in osmosensory signaling pathway via Sho1 osmosensor [PMID 10970855]
- STE20 acts in negative regulation of gene expression [PMID 19793923]
- STE20 acts in sterol import [PMID 19793923]
- STE20 acts in bipolar cellular bud site selection [PMID 10866679]
- STE20 acts in cytoplasmic stress granule assembly [PMID 20513766]
- STE20 acts in negative regulation of transcription by RNA polymerase II (part of negative regulation of sterol import) [PMID 19793923]
- STE20 has protein binding; input STE4; part of response to pheromone triggering conjugation with cellular fusion [PMID 9428767]
- STE20 has protein kinase activity [PMID 16319894]
Other statements:
- STE20 (located in cytoplasm) [PMID 23222640]
- STE20 (located in incipient cellular bud site) [PMID 9003780]
- STE20 (located in mating projection tip) [PMID 9003780]
- STE20 (located in nucleus) [PMID 15652479]
- STE20 (located in nucleus) [PMID 19793923]
- STE20 (located in plasma membrane) [PMID 16622836]